MNXR203628: reaction in the MetaNetX namespace

Reaction: UDP + 3-O-(beta-D-glucopyranosyl)-2alpha-hydroxyisomotiol + H(+) = UDP-alpha-D-glucose + 2alpha-hydroxyisomotiol
Mass and charge balanced.
Compounds:
- UDP (MNXM1102128; chebi:58223), C9H11N2O12P2, charge -3, SMILES O=C1C=CN([C@@H]2O[C@H](COP(=O)([O-])OP(=O)([O-])[O-])[C@@H](O)[C@H]2O)C(=O)N1
- 3-O-(beta-D-glucopyranosyl)-2alpha-hydroxyisomotiol (MNXM1412219; chebi:232475), C36H60O7, charge 0, SMILES CC(C)[C@H]1CC[C@@H]2[C@]1(C)CC[C@]1(C)C3=C(CC[C@@]21C)[C@@]1(C)C[C@@H](O)[C@H](O[C@@H]2O[C@H](CO)[C@@H](O)[C@H](O)[C@H]2O)C(C)(C)[C@@H]1CC3
- H(+) (MNXM1; mnx:PROTON), H, charge 1, SMILES [H+]
- UDP-alpha-D-glucose (MNXM1364019; chebi:58885), C15H22N2O17P2, charge -2, SMILES O=C1C=CN([C@@H]2O[C@H](COP(=O)([O-])OP(=O)([O-])O[C@H]3O[C@H](CO)[C@@H](O)[C@H](O)[C@H]3O)[C@@H](O)[C@H]2O)C(=O)N1
- 2alpha-hydroxyisomotiol (MNXM1412216; chebi:232472), C30H50O2, charge 0, SMILES CC(C)[C@H]1CC[C@@H]2[C@]1(C)CC[C@]1(C)C3=C(CC[C@@]21C)[C@@]1(C)C[C@@H](O)[C@H](O)C(C)(C)[C@@H]1CC3

The same reaction in each source database:
- Rhea 82739: 2alpha-hydroxyisomotiol + UDP-alpha-D-glucose = 3-O-(beta-D-glucopyranosyl)-2alpha-hydroxyisomotiol + UDP + H(+)
